Reaction: H(+) (MNXM1) + DNA-Cytosines (MNXM511576) + H2O (WATER) = a uracil in DNA (MNXM726996) + NH4(+) (MNXM729302)
Mass and charge balanced.

The same reaction in each source database:
- ModelSEED: H2O + H+ + DNA-Cytosines = NH3 + DNA-with-Uracils

Names: single-stranded DNA(cytosine) aminohydrolase; single-stranded DNA cytosine deaminase
EC numbers: 3.5.4.38 (single-stranded DNA cytosine deaminase)
Source identifiers: ModelSEED rxn45162
MetaNetX MNXR186144
